Tetrachlorodibenzodioxin (part 31 of 41)
Mus musculus, Comparative Toxicogenomics Database, MeSH D013749

- ammonium metavanadate promotes the reaction [Tetrachlorodibenzodioxin results in increased expression of NQO1 protein] (PMID 22611038)
- Arsenic promotes the reaction [Tetrachlorodibenzodioxin results in increased expression of NQO1 mRNA] (PMID 10972992, 15337587)
- Arsenic Trioxide promotes the reaction [Tetrachlorodibenzodioxin results in increased expression of and results in increased activity of NQO1 protein] (PMID 39630573)
- Arsenic Trioxide promotes the reaction [Tetrachlorodibenzodioxin results in increased expression of NQO1 mRNA] (PMID 16274885, 39630573)
- arsenite affects the reaction [Tetrachlorodibenzodioxin results in increased activity of NQO1 protein] (PMID 18474416)
- arsenite promotes the reaction [Tetrachlorodibenzodioxin results in increased expression of NQO1 mRNA] (PMID 18474416)
- benzyloxycarbonylleucyl-leucyl-leucine aldehyde inhibits the reaction [Cycloheximide inhibits the reaction [Tetrachlorodibenzodioxin results in increased expression of NQO1 mRNA]] (PMID 16243960)
- Buthionine Sulfoximine inhibits the reaction [chromium trioxide inhibits the reaction [Tetrachlorodibenzodioxin results in increased activity of NQO1 protein]] (PMID 16274885)
- Buthionine Sulfoximine inhibits the reaction [sodium arsenite promotes the reaction [Tetrachlorodibenzodioxin results in increased activity of NQO1 protein]] (PMID 16274885)
- Buthionine Sulfoximine promotes the reaction [Arsenic Trioxide promotes the reaction [Tetrachlorodibenzodioxin results in increased expression of NQO1 mRNA]] (PMID 16274885)
- Buthionine Sulfoximine promotes the reaction [Cadmium Chloride promotes the reaction [Tetrachlorodibenzodioxin results in increased expression of NQO1 mRNA]] (PMID 16274885)
- Cadmium Chloride promotes the reaction [Tetrachlorodibenzodioxin results in increased activity of NQO1 protein] (PMID 16274885)
- Cadmium Chloride promotes the reaction [Tetrachlorodibenzodioxin results in increased expression of NQO1 mRNA] (PMID 16274885)
- Cadmium promotes the reaction [Tetrachlorodibenzodioxin results in increased activity of NQO1 protein] (PMID 18474416)
- Cadmium promotes the reaction [Tetrachlorodibenzodioxin results in increased expression of NQO1 mRNA] (PMID 10972992, 15337587, 18474416)
- Chromium inhibits the reaction [Tetrachlorodibenzodioxin results in increased activity of NQO1 protein] (PMID 15337587, 18474416)
- Chromium inhibits the reaction [Tetrachlorodibenzodioxin results in increased expression of NQO1 mRNA] (PMID 10972992, 15337587, 18474416)
- Chromium promotes the reaction [Tetrachlorodibenzodioxin results in increased expression of NQO1 mRNA] (PMID 15337587)
- chromium trioxide inhibits the reaction [Tetrachlorodibenzodioxin results in increased activity of NQO1 protein] (PMID 16274885)
- Copper inhibits the reaction [Tetrachlorodibenzodioxin results in increased activity of NQO1 protein] (PMID 16243960)
- Copper inhibits the reaction [Tetrachlorodibenzodioxin results in increased expression of NQO1 mRNA] (PMID 16243960)
- Cycloheximide inhibits the reaction [Tetrachlorodibenzodioxin results in increased expression of NQO1 mRNA] (PMID 14510636, 16243960, 18474416)
- Dactinomycin inhibits the reaction [Tetrachlorodibenzodioxin results in increased expression of NQO1 mRNA] (PMID 16243960, 18474416)
- Dactinomycin promotes the reaction [Chromium inhibits the reaction [Tetrachlorodibenzodioxin results in increased expression of NQO1 mRNA]] (PMID 18474416)
- Demecolcine inhibits the reaction [Tetrachlorodibenzodioxin results in increased expression of NQO1 mRNA] (PMID 11602686)
- Lead promotes the reaction [Tetrachlorodibenzodioxin results in increased activity of NQO1 protein] (PMID 16243960)
- Lead promotes the reaction [Tetrachlorodibenzodioxin results in increased expression of NQO1 mRNA] (PMID 16243960)
- Mercury promotes the reaction [Tetrachlorodibenzodioxin results in increased activity of NQO1 protein] (PMID 16243960)
- Mercury promotes the reaction [Tetrachlorodibenzodioxin results in increased expression of NQO1 mRNA] (PMID 16243960, 22579925)
- Mercury promotes the reaction [Tetrachlorodibenzodioxin results in increased expression of NQO1 protein] (PMID 22579925)
- PLA2G4A protein affects the reaction [Tetrachlorodibenzodioxin results in increased expression of NQO1 mRNA] (PMID 29043426)
- sodium arsenite promotes the reaction [Tetrachlorodibenzodioxin results in increased activity of NQO1 protein] (PMID 16274885)
- sodium arsenite promotes the reaction [Tetrachlorodibenzodioxin results in increased expression of and results in increased activity of NQO1 protein] (PMID 22535251)
- sodium arsenite promotes the reaction [Tetrachlorodibenzodioxin results in increased expression of NQO1 mRNA] (PMID 22535251)
- [Tetrachlorodibenzodioxin co-treated with bisphenol A co-treated with 2,4,5,2',4',5'-hexachlorobiphenyl co-treated with Diethylhexyl Phthalate co-treated with Dietary Fats] results in decreased expression of NQO1 mRNA (PMID 23756648)
- [Tetrachlorodibenzodioxin co-treated with chromium trioxide co-treated with Buthionine Sulfoximine] results in increased expression of NQO1 mRNA (PMID 16274885)
- Tetrachlorodibenzodioxin promotes the reaction [2,4,5,2',4',5'-hexachlorobiphenyl results in increased expression of NQO1 mRNA] (PMID 21851831)
- Tetrachlorodibenzodioxin promotes the reaction [Arsenic Trioxide results in increased expression of and results in increased activity of NQO1 protein] (PMID 39630573)
- Tetrachlorodibenzodioxin promotes the reaction [Arsenic Trioxide results in increased expression of NQO1 mRNA] (PMID 39630573)
- Tetrachlorodibenzodioxin results in increased expression of and results in increased activity of NQO1 protein (PMID 22535251, 39630573)
- TIPARP gene mutant form promotes the reaction [Tetrachlorodibenzodioxin results in increased expression of NQO1 mRNA] (PMID 29873790, 34129049)
- [TIPARP gene mutant form results in increased susceptibility to Tetrachlorodibenzodioxin] which results in increased expression of NQO1 mRNA (PMID 25975270)
- trimethylarsine oxide promotes the reaction [Tetrachlorodibenzodioxin results in increased expression of NQO1 mRNA] (PMID 26144063)
- Vanadium inhibits the reaction [Tetrachlorodibenzodioxin affects the localization of NQO1 protein] (PMID 19367690)
- Vanadium inhibits the reaction [Tetrachlorodibenzodioxin results in increased activity of NQO1 protein] (PMID 19367690)
- Vanadium inhibits the reaction [Tetrachlorodibenzodioxin results in increased expression of NQO1 mRNA] (PMID 19367690)
- Vanadium inhibits the reaction [Tetrachlorodibenzodioxin results in increased expression of NQO1 protein] (PMID 19367690)
- [Tetrachlorodibenzodioxin co-treated with 2,4,5,2',4',5'-hexachlorobiphenyl co-treated with Diethylhexyl Phthalate co-treated with bisphenol A] results in decreased expression of NQO2 mRNA (PMID 28433925)
- [Tetrachlorodibenzodioxin co-treated with Ethinyl Estradiol] results in increased expression of NR0B1 mRNA (PMID 17942748)
- [Tetrachlorodibenzodioxin co-treated with Ethinyl Estradiol] results in increased expression of NR0B2 mRNA (PMID 17942748)
- [Tetrachlorodibenzodioxin co-treated with 2,4,5,2',4',5'-hexachlorobiphenyl co-treated with Diethylhexyl Phthalate co-treated with bisphenol A] results in decreased expression of NR1D1 mRNA (PMID 28433925)
- [Tetrachlorodibenzodioxin co-treated with 2,4,5,2',4',5'-hexachlorobiphenyl co-treated with Diethylhexyl Phthalate co-treated with bisphenol A] results in increased expression of NR1D1 mRNA (PMID 32784060)
- [Tetrachlorodibenzodioxin co-treated with 2,4,5,2',4',5'-hexachlorobiphenyl co-treated with Diethylhexyl Phthalate co-treated with bisphenol A] results in increased expression of NR1D2 mRNA (PMID 28433925)
- [Tetrachlorodibenzodioxin co-treated with bisphenol A co-treated with 2,4,5,2',4',5'-hexachlorobiphenyl co-treated with Diethylhexyl Phthalate] inhibits the reaction [Dietary Fats results in increased expression of NR1H2 mRNA] (PMID 23756648)
- [Tetrachlorodibenzodioxin co-treated with bisphenol A co-treated with 2,4,5,2',4',5'-hexachlorobiphenyl co-treated with Diethylhexyl Phthalate co-treated with Dietary Fats] results in increased expression of NR1H3 mRNA (PMID 23756648)
- [Tetrachlorodibenzodioxin co-treated with Ethinyl Estradiol] results in increased expression of NR1H3 mRNA (PMID 17942748)
- [Tetrachlorodibenzodioxin co-treated with 2,4,5,2',4',5'-hexachlorobiphenyl co-treated with Diethylhexyl Phthalate co-treated with bisphenol A] results in increased expression of NR1H4 mRNA (PMID 28433925)
- [bisphenol A co-treated with Tetrachlorodibenzodioxin co-treated with 2,4,5,2',4',5'-hexachlorobiphenyl co-treated with Diethylhexyl Phthalate] affects the reaction [[Dietary Fats co-treated with Sucrose] affects the expression of NR1I2 mRNA] (PMID 25909471)
- [Tetrachlorodibenzodioxin co-treated with 2,4,5,2',4',5'-hexachlorobiphenyl co-treated with Diethylhexyl Phthalate co-treated with bisphenol A] results in increased expression of NR1I3 mRNA (PMID 28433925)
- [Tetrachlorodibenzodioxin co-treated with Ethinyl Estradiol] results in increased expression of NR1I3 mRNA (PMID 17942748)
- [TIPARP gene mutant form results in increased susceptibility to Tetrachlorodibenzodioxin] which results in increased expression of NR2C1 mRNA (PMID 25975270)
- [Tetrachlorodibenzodioxin co-treated with Ethinyl Estradiol] results in increased expression of NR2E3 mRNA (PMID 17942748)
- [Tetrachlorodibenzodioxin co-treated with 2,4,5,2',4',5'-hexachlorobiphenyl co-treated with Diethylhexyl Phthalate co-treated with bisphenol A] results in decreased expression of NR3C1 mRNA (PMID 32784060)
- [Tetrachlorodibenzodioxin co-treated with 2,4,5,2',4',5'-hexachlorobiphenyl co-treated with Diethylhexyl Phthalate co-treated with bisphenol A] affects the expression of NR3C2 mRNA (PMID 32784060)
- [Tetrachlorodibenzodioxin co-treated with 2,4,5,2',4',5'-hexachlorobiphenyl co-treated with Diethylhexyl Phthalate co-treated with bisphenol A] results in decreased expression of NR3C2 (PMID 32784060)
- [Tetrachlorodibenzodioxin co-treated with Ethinyl Estradiol] results in increased expression of NR5A1 mRNA (PMID 17942748)
- [Tetrachlorodibenzodioxin co-treated with Ethinyl Estradiol] results in increased expression of NR5A2 mRNA (PMID 17942748)
- [TIPARP gene mutant form results in increased susceptibility to Tetrachlorodibenzodioxin] which results in increased expression of NR5A2 mRNA (PMID 25975270)
- [Tetrachlorodibenzodioxin co-treated with Ethinyl Estradiol] results in increased expression of NRADD mRNA (PMID 17942748)
- [TIPARP gene mutant form results in increased susceptibility to Tetrachlorodibenzodioxin] which results in decreased expression of NRAS mRNA (PMID 25975270)
- [Tetrachlorodibenzodioxin co-treated with Ethinyl Estradiol] results in increased expression of NRBP1 mRNA (PMID 17942748)
- 2,4,5,2',4',5'-hexachlorobiphenyl promotes the reaction [Tetrachlorodibenzodioxin results in increased expression of NRG1 mRNA] (PMID 21851831)
- [TIPARP gene mutant form results in increased susceptibility to Tetrachlorodibenzodioxin] which results in decreased expression of NRG4 mRNA (PMID 25975270)
- [TIPARP gene mutant form results in increased susceptibility to Tetrachlorodibenzodioxin] which results in increased expression of NRIP1 mRNA (PMID 25975270)
- [Tetrachlorodibenzodioxin co-treated with Ethinyl Estradiol] results in increased expression of NRIP3 mRNA (PMID 17942748)
- [Tetrachlorodibenzodioxin co-treated with Ethinyl Estradiol] results in increased expression of NRM mRNA (PMID 17942748)
- [Tetrachlorodibenzodioxin co-treated with Ethinyl Estradiol] results in increased expression of NRXN1 mRNA (PMID 17942748)
- [Tetrachlorodibenzodioxin co-treated with 2,4,5,2',4',5'-hexachlorobiphenyl co-treated with Diethylhexyl Phthalate co-treated with bisphenol A] results in decreased expression of NSDHL mRNA (PMID 28433925)
- [Tetrachlorodibenzodioxin co-treated with Ethinyl Estradiol] results in increased expression of NSG2 mRNA (PMID 17942748)
- [Tetrachlorodibenzodioxin co-treated with Ethinyl Estradiol] results in increased expression of NSUN2 mRNA (PMID 17942748)
- [Tetrachlorodibenzodioxin co-treated with Ethinyl Estradiol] results in increased expression of NSUN6 mRNA (PMID 17942748)
- [Tetrachlorodibenzodioxin co-treated with Ethinyl Estradiol] results in increased expression of NT5C2 mRNA (PMID 17942748)
- [Tetrachlorodibenzodioxin co-treated with Ethinyl Estradiol] results in increased expression of NT5C3 mRNA (PMID 17942748)
- [Tetrachlorodibenzodioxin co-treated with Ethinyl Estradiol] results in increased expression of NT5M mRNA (PMID 17942748)
- [Tetrachlorodibenzodioxin co-treated with Ethinyl Estradiol] results in increased expression of NTAN1 mRNA (PMID 17942748)
- [Tetrachlorodibenzodioxin co-treated with Ethinyl Estradiol] results in increased expression of NTHL1 mRNA (PMID 17942748)
- [Tetrachlorodibenzodioxin affects the methylation of NTN1 intron] which results in decreased expression of NTN1 mRNA (PMID 33017471, 33017471)
- [Tetrachlorodibenzodioxin co-treated with Lipopolysaccharides] results in decreased methylation of NTRK2 gene (PMID 21212295)
- [TIPARP gene mutant form results in increased susceptibility to Tetrachlorodibenzodioxin] which results in decreased expression of NUAK2 mRNA (PMID 25975270)
- [Tetrachlorodibenzodioxin co-treated with Ethinyl Estradiol] results in increased expression of NUCB1 mRNA (PMID 17942748)
- [Tetrachlorodibenzodioxin co-treated with Ethinyl Estradiol] results in increased expression of NUCB2 mRNA (PMID 17942748)
- [Tetrachlorodibenzodioxin co-treated with Ethinyl Estradiol] results in increased expression of NUDC mRNA (PMID 17942748)
- [TIPARP gene mutant form results in increased susceptibility to Tetrachlorodibenzodioxin] which results in decreased expression of NUDCD1 mRNA (PMID 25975270)
- [Tetrachlorodibenzodioxin co-treated with Ethinyl Estradiol] results in increased expression of NUDT1 mRNA (PMID 17942748)
- [Tetrachlorodibenzodioxin co-treated with Ethinyl Estradiol] results in increased expression of NUDT21 mRNA (PMID 17942748)
- [Tetrachlorodibenzodioxin co-treated with Ethinyl Estradiol] results in increased expression of NUDT4 mRNA (PMID 17942748)
- [Tetrachlorodibenzodioxin co-treated with Ethinyl Estradiol] results in increased expression of NUDT6 mRNA (PMID 17942748)
- [Tetrachlorodibenzodioxin co-treated with Ethinyl Estradiol] results in increased expression of NUDT8 mRNA (PMID 17942748)
- [Tetrachlorodibenzodioxin co-treated with Ethinyl Estradiol] results in increased expression of NUF2 mRNA (PMID 17942748)
- [Tetrachlorodibenzodioxin co-treated with Ethinyl Estradiol] results in increased expression of NUFIP1 mRNA (PMID 17942748)
- [Tetrachlorodibenzodioxin co-treated with Ethinyl Estradiol] results in increased expression of NUP133 mRNA (PMID 17942748)
- [Tetrachlorodibenzodioxin co-treated with Ethinyl Estradiol] results in increased expression of NUP153 mRNA (PMID 17942748)
- [Tetrachlorodibenzodioxin co-treated with Ethinyl Estradiol] results in increased expression of NUP155 mRNA (PMID 17942748)
- [TIPARP gene mutant form results in increased susceptibility to Tetrachlorodibenzodioxin] which results in increased expression of NUP155 mRNA (PMID 25975270)
- [Tetrachlorodibenzodioxin co-treated with Ethinyl Estradiol] results in increased expression of NUP35 mRNA (PMID 17942748)
- [Tetrachlorodibenzodioxin co-treated with Ethinyl Estradiol] results in increased expression of NUP42 mRNA (PMID 17942748)
- [Tetrachlorodibenzodioxin co-treated with Ethinyl Estradiol] results in increased expression of NUP50 mRNA (PMID 17942748)
- [Tetrachlorodibenzodioxin co-treated with Ethinyl Estradiol] results in increased expression of NUP93 mRNA (PMID 17942748)
- [Tetrachlorodibenzodioxin co-treated with Ethinyl Estradiol] results in increased expression of NUSAP1 mRNA (PMID 17942748)
- [Tetrachlorodibenzodioxin co-treated with Ethinyl Estradiol] results in increased expression of NXF1 mRNA (PMID 17942748)
- [Tetrachlorodibenzodioxin co-treated with Ethinyl Estradiol] results in increased expression of NXPH3 mRNA (PMID 17942748)
- [Tetrachlorodibenzodioxin co-treated with Ethinyl Estradiol] results in increased expression of NXT1 mRNA (PMID 17942748)
- [Tetrachlorodibenzodioxin affects the methylation of NYNRIN intron] which results in decreased expression of NYNRIN mRNA (PMID 33017471, 33017471)
- [Tetrachlorodibenzodioxin co-treated with Ethinyl Estradiol] results in increased expression of OAS1A mRNA (PMID 17942748)
- [Tetrachlorodibenzodioxin co-treated with Ethinyl Estradiol] results in increased expression of OAS1F mRNA (PMID 17942748)
- [Tetrachlorodibenzodioxin co-treated with Ethinyl Estradiol] results in increased expression of OAS2 mRNA (PMID 17942748)
- [Tetrachlorodibenzodioxin co-treated with Ethinyl Estradiol] results in increased expression of OAZ1 mRNA (PMID 17942748)
- [Tetrachlorodibenzodioxin co-treated with Ethinyl Estradiol] results in increased expression of OBSCN mRNA (PMID 17942748)
- [Tetrachlorodibenzodioxin co-treated with Ethinyl Estradiol] results in increased expression of OCIAD1 mRNA (PMID 17942748)
- [TIPARP gene mutant form results in increased susceptibility to Tetrachlorodibenzodioxin] which results in increased expression of OCLN mRNA (PMID 25975270)
- [Tetrachlorodibenzodioxin co-treated with Ethinyl Estradiol] results in increased expression of ODC1 mRNA (PMID 17942748)
- [Tetrachlorodibenzodioxin co-treated with Ethinyl Estradiol] results in increased expression of OGA mRNA (PMID 17942748)
- [Tetrachlorodibenzodioxin co-treated with Ethinyl Estradiol] results in increased expression of OGFR mRNA (PMID 17942748)
- [TIPARP gene mutant form results in increased susceptibility to Tetrachlorodibenzodioxin] which results in decreased expression of OGFRL1 mRNA (PMID 25975270)
- [Tetrachlorodibenzodioxin co-treated with Ethinyl Estradiol] results in increased expression of OGN mRNA (PMID 17942748)
- [Tetrachlorodibenzodioxin co-treated with Ethinyl Estradiol] results in increased expression of OLFM1 mRNA (PMID 17942748)
- [Tetrachlorodibenzodioxin co-treated with Ethinyl Estradiol] results in increased expression of OLFML3 mRNA (PMID 17942748)
- [Tetrachlorodibenzodioxin co-treated with Ethinyl Estradiol] results in increased expression of OPA1 mRNA (PMID 17942748)
- [Tetrachlorodibenzodioxin co-treated with Ethinyl Estradiol] results in decreased expression of OPLAH mRNA (PMID 17942748)
- [TIPARP gene mutant form results in increased susceptibility to Tetrachlorodibenzodioxin] which results in increased expression of OR10V5 mRNA (PMID 25975270)
- [TIPARP gene mutant form results in increased susceptibility to Tetrachlorodibenzodioxin] which results in increased expression of OR2A51 mRNA (PMID 25975270)
- [TIPARP gene mutant form results in increased susceptibility to Tetrachlorodibenzodioxin] which results in decreased expression of OR2N1E mRNA (PMID 25975270)
- [TIPARP gene mutant form results in increased susceptibility to Tetrachlorodibenzodioxin] which results in decreased expression of OR2T6 mRNA (PMID 25975270)
- [TIPARP gene mutant form results in increased susceptibility to Tetrachlorodibenzodioxin] which results in increased expression of OR2Y1G mRNA (PMID 25975270)
- [TIPARP gene mutant form results in increased susceptibility to Tetrachlorodibenzodioxin] which results in increased expression of OR3A1C mRNA (PMID 25975270)
- [TIPARP gene mutant form results in increased susceptibility to Tetrachlorodibenzodioxin] which results in increased expression of OR4A79 mRNA (PMID 25975270)
- [TIPARP gene mutant form results in increased susceptibility to Tetrachlorodibenzodioxin] which results in increased expression of OR4K50 mRNA (PMID 25975270)
- [TIPARP gene mutant form results in increased susceptibility to Tetrachlorodibenzodioxin] which results in increased expression of OR4K77 mRNA (PMID 25975270)
- [TIPARP gene mutant form results in increased susceptibility to Tetrachlorodibenzodioxin] which results in increased expression of OR51A39 mRNA (PMID 25975270)
- [TIPARP gene mutant form results in increased susceptibility to Tetrachlorodibenzodioxin] which results in increased expression of OR51AG1 mRNA (PMID 25975270)
- [TIPARP gene mutant form results in increased susceptibility to Tetrachlorodibenzodioxin] which results in increased expression of OR52A5 mRNA (PMID 25975270)
- [TIPARP gene mutant form results in increased susceptibility to Tetrachlorodibenzodioxin] which results in increased expression of OR52AE7 mRNA (PMID 25975270)
- [TIPARP gene mutant form results in increased susceptibility to Tetrachlorodibenzodioxin] which results in increased expression of OR52D1 mRNA (PMID 25975270)
- [TIPARP gene mutant form results in increased susceptibility to Tetrachlorodibenzodioxin] which results in increased expression of OR52E18 mRNA (PMID 25975270)
- [TIPARP gene mutant form results in increased susceptibility to Tetrachlorodibenzodioxin] which results in decreased expression of OR52R1 mRNA (PMID 25975270)
- [TIPARP gene mutant form results in increased susceptibility to Tetrachlorodibenzodioxin] which results in decreased expression of OR5AL5 mRNA (PMID 25975270)
- [TIPARP gene mutant form results in increased susceptibility to Tetrachlorodibenzodioxin] which results in increased expression of OR5P4 mRNA (PMID 25975270)
- [TIPARP gene mutant form results in increased susceptibility to Tetrachlorodibenzodioxin] which results in increased expression of OR5P68 mRNA (PMID 25975270)
- [TIPARP gene mutant form results in increased susceptibility to Tetrachlorodibenzodioxin] which results in increased expression of OR5V1B mRNA (PMID 25975270)
- [TIPARP gene mutant form results in increased susceptibility to Tetrachlorodibenzodioxin] which results in decreased expression of OR5W22 mRNA (PMID 25975270)
- [TIPARP gene mutant form results in increased susceptibility to Tetrachlorodibenzodioxin] which results in increased expression of OR8G26 mRNA (PMID 25975270)
- [TIPARP gene mutant form results in increased susceptibility to Tetrachlorodibenzodioxin] which results in increased expression of OR8K53 mRNA (PMID 25975270)
- [TIPARP gene mutant form results in increased susceptibility to Tetrachlorodibenzodioxin] which results in decreased expression of ORAI2 mRNA (PMID 25975270)
- [TIPARP gene mutant form results in increased susceptibility to Tetrachlorodibenzodioxin] which results in decreased expression of ORC2 mRNA (PMID 25975270)
- [Tetrachlorodibenzodioxin co-treated with Ethinyl Estradiol] results in increased expression of ORC3 mRNA (PMID 17942748)
- [Tetrachlorodibenzodioxin co-treated with Ethinyl Estradiol] results in increased expression of ORC6 mRNA (PMID 17942748)
- [Tetrachlorodibenzodioxin co-treated with Ethinyl Estradiol] results in increased expression of ORMDL3 mRNA (PMID 17942748)
- [Tetrachlorodibenzodioxin affects the methylation of OSBPL10 intron] which results in decreased expression of OSBPL10 mRNA (PMID 33017471, 33017471)
- [Tetrachlorodibenzodioxin co-treated with Ethinyl Estradiol] results in increased expression of OSBPL1A mRNA (PMID 17942748)
- [Tetrachlorodibenzodioxin co-treated with Ethinyl Estradiol] results in increased expression of OSBPL2 mRNA (PMID 17942748)
- [Tetrachlorodibenzodioxin co-treated with 2,4,5,2',4',5'-hexachlorobiphenyl co-treated with Diethylhexyl Phthalate co-treated with bisphenol A] results in increased expression of OSBPL5 mRNA (PMID 28433925)
- [Tetrachlorodibenzodioxin affects the methylation of OSBPL6 intron] which results in decreased expression of OSBPL6 mRNA (PMID 33017471, 33017471)
- [Tetrachlorodibenzodioxin co-treated with Decitabine] results in increased expression of OSMR mRNA (PMID 15251184)
- [Tetrachlorodibenzodioxin co-treated with Ethinyl Estradiol] results in increased expression of OSR1 mRNA (PMID 17942748)
- [Tetrachlorodibenzodioxin co-treated with Ethinyl Estradiol] results in increased expression of OSTF1 mRNA (PMID 17942748)
- Tetrachlorodibenzodioxin results in decreased expression of and results in decreased activity of OTC protein (PMID 38013089)
- [Tetrachlorodibenzodioxin co-treated with Ethinyl Estradiol] results in increased expression of OTOF mRNA (PMID 17942748)
- [TIPARP gene mutant form results in increased susceptibility to Tetrachlorodibenzodioxin] which results in decreased expression of OTOS mRNA (PMID 25975270)
- [Tetrachlorodibenzodioxin co-treated with Ethinyl Estradiol] results in increased expression of OTUB2 mRNA (PMID 17942748)
- [Tetrachlorodibenzodioxin co-treated with Pentachlorophenol] affects the susceptibility to OVAL protein (PMID 24051191)
- [Tetrachlorodibenzodioxin co-treated with Ethinyl Estradiol] results in increased expression of OVOL1 mRNA (PMID 17942748)
- [Tetrachlorodibenzodioxin co-treated with Ethinyl Estradiol] results in increased expression of OVOL2 mRNA (PMID 17942748)
- [Tetrachlorodibenzodioxin co-treated with Ethinyl Estradiol] results in increased expression of OXCT1 mRNA (PMID 17942748)
- [Tetrachlorodibenzodioxin co-treated with Ethinyl Estradiol] results in increased expression of OXCT2B mRNA (PMID 17942748)
- [Tetrachlorodibenzodioxin co-treated with Ethinyl Estradiol] results in increased expression of P2RX2 mRNA (PMID 17942748)
- [Tetrachlorodibenzodioxin co-treated with Ethinyl Estradiol] results in increased expression of P4HA2 mRNA (PMID 17942748)
- [Tetrachlorodibenzodioxin co-treated with Ethinyl Estradiol] results in increased expression of P4HB mRNA (PMID 17942748)
- [Tetrachlorodibenzodioxin co-treated with Ethinyl Estradiol] results in increased expression of PA2G4 mRNA (PMID 17942748)
- [Tetrachlorodibenzodioxin co-treated with Ethinyl Estradiol] results in increased expression of PABPC1 mRNA (PMID 17942748)
- [Tetrachlorodibenzodioxin co-treated with Ethinyl Estradiol] results in increased expression of PABPC2 mRNA (PMID 17942748)
- [Tetrachlorodibenzodioxin co-treated with Ethinyl Estradiol] results in increased expression of PACRG mRNA (PMID 17942748)
- [Tetrachlorodibenzodioxin co-treated with Ethinyl Estradiol] results in increased expression of PACSIN2 mRNA (PMID 17942748)
- [Tetrachlorodibenzodioxin co-treated with Ethinyl Estradiol] results in increased expression of PADI2 mRNA (PMID 17942748)
- [Tetrachlorodibenzodioxin co-treated with Ethinyl Estradiol] results in increased expression of PAFAH1B1 mRNA (PMID 17942748)
- [TIPARP gene mutant form results in increased susceptibility to Tetrachlorodibenzodioxin] which results in decreased expression of PAFAH1B2 mRNA (PMID 25975270)
- [Tetrachlorodibenzodioxin co-treated with Ethinyl Estradiol] results in increased expression of PAIP2 mRNA (PMID 17942748)
- [Tetrachlorodibenzodioxin co-treated with Ethinyl Estradiol] results in decreased expression of PAK2 mRNA (PMID 17942748)
- [Tetrachlorodibenzodioxin co-treated with Ethinyl Estradiol] results in increased expression of PAK4 mRNA (PMID 17942748)
- [Tetrachlorodibenzodioxin co-treated with Ethinyl Estradiol] results in increased expression of PAKAP mRNA (PMID 17942748)
- [TIPARP gene mutant form results in increased susceptibility to Tetrachlorodibenzodioxin] which results in decreased expression of PALMD mRNA (PMID 25975270)
- [Tetrachlorodibenzodioxin co-treated with Ethinyl Estradiol] results in increased expression of PAN2 mRNA (PMID 17942748)
- [Tetrachlorodibenzodioxin co-treated with Ethinyl Estradiol] results in increased expression of PANK1 mRNA (PMID 17942748)
- [Tetrachlorodibenzodioxin co-treated with Ethinyl Estradiol] results in increased expression of PANK2 mRNA (PMID 17942748)
- [Tetrachlorodibenzodioxin co-treated with Ethinyl Estradiol] results in increased expression of PAPOLB mRNA (PMID 17942748)
- [TIPARP gene mutant form results in increased susceptibility to Tetrachlorodibenzodioxin] which results in decreased expression of PAQR3 mRNA (PMID 25975270)
- [Tetrachlorodibenzodioxin co-treated with Ethinyl Estradiol] results in increased expression of PARD6A mRNA (PMID 17942748)
- TIPARP gene mutant form promotes the reaction [Tetrachlorodibenzodioxin results in increased expression of PARM1 mRNA] (PMID 34129049)
- [Tetrachlorodibenzodioxin co-treated with Ethinyl Estradiol] results in increased expression of PARP1 mRNA (PMID 17942748)
- [Tetrachlorodibenzodioxin co-treated with Ethinyl Estradiol] results in increased expression of PARP2 mRNA (PMID 17942748)
- [TIPARP gene mutant form results in increased susceptibility to Tetrachlorodibenzodioxin] which results in decreased expression of PARP4 mRNA (PMID 25975270)
- [Tetrachlorodibenzodioxin affects the methylation of PARVB intron] which results in decreased expression of PARVB mRNA (PMID 33017471, 33017471)
- [Tetrachlorodibenzodioxin affects the methylation of PATJ intron] which results in increased expression of PATJ mRNA (PMID 33017471, 33017471)
- [Tetrachlorodibenzodioxin co-treated with Ethinyl Estradiol] results in increased expression of PAX1 mRNA (PMID 17942748)
- Tetrachlorodibenzodioxin inhibits the reaction [Lipopolysaccharides results in decreased expression of and results in decreased activity of PAX5 protein] (PMID 14600275)
- Tetrachlorodibenzodioxin inhibits the reaction [Lipopolysaccharides results in decreased expression of PAX5 mRNA] (PMID 14600275, 18483191, 19675145)
- Tetrachlorodibenzodioxin inhibits the reaction [Lipopolysaccharides results in decreased expression of PAX5 mRNA alternative form] (PMID 18483191)
- Tetrachlorodibenzodioxin inhibits the reaction [Lipopolysaccharides results in decreased expression of PAX5 protein] (PMID 18483191)
